Organism: Canis lupus familiaris (Dog) (Canis familiaris)

Sub-pathway: (R)-noradrenaline from dopamine
Step 1 of 1: Dopamine beta-hydroxylase, gene DBH, UniProt Q68CI2, EC 1.14.17.1
  dopamine + 2 L-ascorbate + O2 => (R)-noradrenaline + 2 monodehydro-L-ascorbate radical + H2O [RHEA:19117]
  Cofactors: Cu(2+)
  Location: [Soluble dopamine beta-hydroxylase]: Cytoplasmic vesicle, secretory vesicle lumen. Cytoplasmic vesicle, secretory vesicle, chromaffin granule lumen. Secreted. Cytoplasmic vesicle, secretory vesicle membrane; Single-pass type II membrane protein. Cytoplasmic vesicle, secretory vesicle, chromaffin granule membrane; Single-pass type II membrane protein
  Function: Catalyzes the hydroxylation of dopamine to noradrenaline (also known as norepinephrine), and is thus vital for regulation of these neurotransmitters.
  Evidence for the pathway: by similarity

Pathway: (R)-noradrenaline biosynthesis (catecholamine biosynthesis) in Canis lupus familiaris (Dog) (Canis familiaris).
